Reaction: 3-Phospho-D-glyceroyl phosphate <-> 2,3-Bisphospho-D-glycerate (SABIO-RK)
Pathways: Glycolysis/Gluconeogenesis; Metabolic pathways
KEGG Reaction: R01662